hsa-miR-412-3p
Homo sapiens, DIANA-TarBase

Experimentally supported targets (211):
BTBD10, CD63, RNF141, DST, PLBD2, HNRNPUL1, CCDC88A, SON, ACO1, USPL1, C5orf34, HUWE1, SRRM2, SRP72, PPL, DYNLL2, CNRIP1, CMAS, ANKHD1-EIF4EBP3, TERF2IP, MYO18A, RBL1, SMG1, SRGAP1, DDX56,
PDE3B, SEMA3A, LASP1, ZDBF2, COL1A2, RPS15, FLNA, CCNI, PEG3, KMT2A, ALDH18A1, MBNL1, ATXN2L, EIF5A2, TBL1XR1, PTCD3, OAZ1, FMNL2, BNIP3L, TNFRSF21, PAIP2, LDHA, COL5A1, JKAMP, USP15,
NCEH1, PRRC2B, COQ10B, SLC25A3, QKI, HNRNPK, RETREG3, DNAJA4, IRF2, SRPRA, RPRD2, IFT43, TNFAIP3, ARRDC3, SETX, ABI3BP, ZFR, DNAJC5, HELZ, MAP4K3, ZNF714, ASCC3, APBB2, HNRNPF, PLIN2,
MORF4L2, ZNFX1, H3-3B, XPR1, CEP170, HERPUD1, BRWD3, H1-10, ZNF407, MYH10, SH3BP4, IL22RA1, BOD1L1, IQGAP1, COPZ1, STX16, IGF2BP2, FN1, SYNE2, PNRC1, YEATS2, IK, RTL8C, USP44, ZNF138,
RPL18A, KIF5C, MYBBP1A, RBM12, NARF, PIGC, SERPINH1, DDHD1, HSPA9, NFYA, SNX6, HNRNPH1, CKAP4, PDCD11, GALNT11, C11orf58, GABPA, ISL1, RPL37A, MYNN, LYSMD1, SCP2, IL24, AP1G1, DLC1,
DCAF16, DDX47, PSMD13, BTRC, HIF1A, CLPX, RNF213, AHNAK, NPLOC4, DCTN4, ATP5F1EP2, SYNE1, ABT1, STK39, TBCD, RHOT1, NISCH, CXCL3, MYH9, TLN1, NOL10, MAPK8IP1, UGCG, ERCC6, SRP68,
ZNF813, PLEC, LMTK1, EIF4G3, MIB1, VAT1, UHMK1, DGKQ, SERTAD2, DDX24, SENP1, NECTIN1, EP400, TMOD1, FAR1, LONP1, PCM1, KLF13, ETFA, RPS8, DNAJB14, GPAT4, OAT, CTCF, WDR31,
SEMA6D, DDX3X, LAMC1, PIGP, FAM20B, GIGYF1, GBF1, NHLRC2, POLK, CARNMT1, TSLIG2, NUDC, UBQLN1, SNX2, H1-4, ETNK1, TASOR, CFL1, GP2, FLNB, AKAP12, SKIL, IQCJ-SCHIP1, IGF2BP1, PRRC1,
PAM, FAAH, DHX8, PLCB4, PRPF40A, HIPK1, CTNNB1, STAG1, PTGFRN, NBEAL1, ACTR1A
